Possible Homo sapiens genes, matched automatically to the figure's text: ATM, ATR, MDM2, SMAD4, SMAD3, MAX, NRG1, SIN3A, SUV39H1, DHFR, PCNA, BRCA1

Caption: Graphical representation of two of the top score networks identified by Ingenuity Pathway Analysis (IPA). Canonical pathways from Ingenuity for combination treatment (5 μM vemurafenib and 5 μM temsirolimus) compared to untreated cells. Molecular relationships between genes downregulated (green) or upregulated (red) after treatment are shown. (A) The canonical pathway “Cell cycle: G1/S checkpoint regulation”; and (B) The canonical pathway “Cell cycle: G2/M DNA damage checkpoint regulation”.
Paper: In Vitro Treatment of Melanoma Brain Metastasis by Simultaneously Targeting the MAPK and PI3K Signaling Pathways. Inderjit Daphu, et al. Int J Mol Sci. 2014 May;15(5):8773-8794. PMC4057758, Figure 6
Pathway figure: Graphical representation of two of the top score networks identified by Ingenuity Pathway Analysis (IPA)
